Source: MetaCyc pathway diagram

Processes:
1. D-glucopyranose 6-phosphate <=> F6P
   catalysed by: FruI; cytosolic glucose-6-phosphate isomerase [cytoplasm]; Pgi (inhibited by D-gluconate 6-phosphate); Pgi; glucose-6-phosphate isomerase; Pgi (inhibited by phosphoenolpyruvate, D-gluconate 6-phosphate); PHI [amyloplast] (inhibited by D-ribose 5-phosphate [amyloplast], D-ribulose 5-phosphate [amyloplast], D-gluconate 6-phosphate [amyloplast], Ni2+ [amyloplast], Hg2+ [amyloplast], Zn2+ [amyloplast], Sr2+ [amyloplast], Cd2+ [amyloplast]); plastidic phosphoglucose isomerase [plastid]; SA-36; PgiA (inhibited by β-D-fructofuranose 1-phosphate, β-D-fructose 1,6-bisphosphate, α-D-mannopyranose 6-phosphate)
2. gln + F6P => glu + D-glucosamine 6-phosphate
   catalysed by: D-glucosamine-6-phosphate synthase (PtmA, PtmF); GlmS (inhibited by PLP, glutarate semialdehyde, iodoacetamide, diethylpyrocarbonate, 2-deoxy-2-amino glucitol-6-phosphate, N-3-fumaroyl-L-2,3-diaminopropanoate, N3-(4-methoxyfumaroyl)-L-2,3-diaminopropanoate, N-iodoacetylglucosamine 6-phosphate, 6-diazo-5-oxonorleucine, L-glutamate-5-semialdehyde, glu); glucosamine:fructose-6-phosphate aminotransferase; glucosamine-fructose-6-phosphate aminotransferase (inhibited by UDP-N-acetyl-α-D-glucosamine); glutamine:fructose-6-phosphate amidotransferase I (inhibited by UDP-N-acetyl-D-galactosamine, AMP, GMP, UMP, dTMP, CMP, UDP-N-acetyl-α-D-glucosamine, N-acetyl-D-glucosamine 6-phosphate, D-glucosamine 6-phosphate); glucosamine-6-phosphate synthase (inhibited by UDP-N-acetyl-α-D-glucosamine); glutamine:fructose-6-phosphate amidotransferase (inhibited by 6-diazo-5-oxonorleucine, 5,5'-dithio-bis-2-nitrobenzoate, UDP-N-acetyl-α-D-glucosamine, 4,4'-dithiodipyridine)
3. D-glucosamine 6-phosphate <=> D-glucosamine 1-phosphate
   catalysed by: PgmL; GlmM
4. acetyl-CoA + D-glucosamine 1-phosphate => N-acetyl-α-D-glucosamine 1-phosphate + H+ + coenzyme A
   catalysed by: GlmU (needs or is activated by Mg2+) (inhibited by UDP-N-acetyl-α-D-muramate, p-hydroxymercuribenzoate, iodoacetamide, dihydro-UDP-N-acetylmuramate, N-acetyl-D-muramate, 2-nitro-5-thiocyanobenzoate, 5,5'-dithio-bis-2-nitrobenzoate, N-acetyl-α-D-muramate 1-phosphate, N-acetyl-α-D-glucosamine 1-phosphate, N-ethylmaleimide)
5. UTP + H+ + N-acetyl-α-D-glucosamine 1-phosphate => diphosphate + UDP-N-acetyl-α-D-glucosamine
   catalysed by: UDP-N-acetylglucosamine pyrophosphorylase (needs or is activated by Mn2+, Ni2+, Co2+, Mg2+, Zn2+, Cu2+, Fe2+); UDP-N-acetylglucosamine pyrophosphorylase; GlmU; AT2G35020.1

This is the pathway UDP-N-acetyl-D-glucosamine biosynthesis I

Identifier: UDPNAGSYN-PWY
